Nrf2 pathway
The emerging role of Nrf2 in heart failure: From cardioprotection to therapeutic approaches. Emiliano Fiori, et al. ESC Heart Fail. 2025 Dec;12(6). PMC12719825, F1

Nrf2 pathway. In homeostatic conditions, Nrf2 is tightly regulated by Kelch‐like ECH‐associated protein 1 (Keap1), which promotes its ubiquitination and degradation. In response to oxidative stress, Nrf2 dissociates from Keap1, translocates to the nucleus, and binds to antioxidant response elements (AREs), inducing the expression of cytoprotective genes involved in redox homeostasis, detoxification, mitochondrial function and anti‐inflammatory response. Cul3, Cullin 3; NADPH, nicotinamide adenine dinucleotide phosphate; RBX1, RING‐box protein 1; Ub, ubiquitin

Automatic matches of the figure's words to Homo sapiens gene names (unchecked): RBX1, CUL3, KEAP1
